Relations of Homo sapiens GPR42 in Comparative Toxicogenomics Database, through Pathway Commons

GPR42 is affected by all-trans-retinoic acid [PMID 33167477]; valproic acid [PMID 29154799].